Reaction: Dihydroneopterin = 7,8-dihydromonapterin
Mass and charge balanced.

The same reaction in each source database:
- ModelSEED: Dihydroneopterin = 7,8-dihydromonapterin

Names: RXN-10856.c; 7,8-dihydroneopterin epimerase
EC numbers: 5.1.99.8 (7,8-dihydroneopterin epimerase)
Source identifiers: ModelSEED rxn21162
MetaNetX MNXR197273
